sodium arsenite (part 12 of 17)
Rattus norvegicus, Comparative Toxicogenomics Database, MeSH C017947

- monoisoamyl-2,3-dimercaptosuccinate affects the reaction [sodium arsenite results in increased lipid catabolic process], in Hippocampus (PMID 24184500)
- monoisoamyl-2,3-dimercaptosuccinate inhibits the reaction [[sodium arsenite affects lipid catabolic process] which results in increased abundance of Thiobarbituric Acid Reactive Substances], in Serum (PMID 32474354)
- monoisoamyl-2,3-dimercaptosuccinate inhibits the reaction [[sodium arsenite affects lipid catabolic process] which results in increased abundance of Thiobarbituric Acid Reactive Substances], in Urinary Bladder (PMID 32474354)
- naringin inhibits the reaction [sodium arsenite results in increased lipid catabolic process], in Heart (PMID 27174133)
- Polysaccharides inhibits the reaction [[sodium arsenite results in increased lipid catabolic process] which results in increased abundance of Malondialdehyde], in Ovary (PMID 31163222)
- Polysaccharides inhibits the reaction [[sodium arsenite results in increased lipid catabolic process] which results in increased abundance of Malondialdehyde], in Uterus (PMID 31163222)
- sodium arsenite affects lipid catabolic process, in Testis (PMID 35259467)
- sodium arsenite affects lipid catabolic process, in Uterus (PMID 31199764)
- sodium arsenite affects lipid catabolic process, in Serum (PMID 32474354)
- sodium arsenite affects lipid catabolic process, in Urinary Bladder (PMID 32474354)
- sodium arsenite affects lipid catabolic process, in Liver (PMID 30066062, 32593899)
- sodium arsenite affects lipid catabolic process, in Kidney (PMID 30066062)
- [sodium arsenite affects lipid catabolic process] which results in increased abundance of Malondialdehyde, in Uterus (PMID 31199764)
- [sodium arsenite affects lipid catabolic process] which results in increased abundance of Malondialdehyde, in Liver (PMID 30066062, 32593899)
- [sodium arsenite affects lipid catabolic process] which results in increased abundance of Malondialdehyde, in Kidney (PMID 30066062)
- [sodium arsenite affects lipid catabolic process] which results in increased abundance of Malondialdehyde, in Testis (PMID 35259467)
- [sodium arsenite affects lipid catabolic process] which results in increased abundance of Thiobarbituric Acid Reactive Substances, in Serum (PMID 32474354)
- [sodium arsenite affects lipid catabolic process] which results in increased abundance of Thiobarbituric Acid Reactive Substances, in Urinary Bladder (PMID 32474354)
- sodium arsenite promotes the reaction [[Galactose affects lipid catabolic process] which results in increased abundance of Malondialdehyde], in Testis (PMID 35259467)
- sodium arsenite promotes the reaction [lead acetate results in increased lipid catabolic process], in Testis (PMID 30510688)
- sodium arsenite promotes the reaction [lead acetate results in increased lipid catabolic process], in Epididymis (PMID 30510688)
- sodium arsenite promotes the reaction [Lithium Carbonate results in increased lipid catabolic process], in Erythrocytes (PMID 28988373)
- [sodium arsenite results in increased abundance of Arsenic] which affects lipid catabolic process, in Uterus (PMID 32402895)
- [sodium arsenite results in increased abundance of Arsenic] which affects lipid catabolic process, in Ovary (PMID 32402895)
- [sodium arsenite results in increased abundance of Arsenic] which affects lipid catabolic process, in Kidney (PMID 33026618)
- [sodium arsenite results in increased abundance of Arsenic] which affects lipid catabolic process, in Heart (PMID 31584213)
- [sodium arsenite results in increased abundance of Arsenic] which affects lipid catabolic process, in Brain (PMID 35307918)
- [[sodium arsenite results in increased abundance of Arsenic] which affects lipid catabolic process] which results in increased abundance of Lipid Peroxides, in Heart (PMID 31584213)
- [[sodium arsenite results in increased abundance of Arsenic] which affects lipid catabolic process] which results in increased abundance of Malondialdehyde, in Uterus (PMID 32402895)
- [[sodium arsenite results in increased abundance of Arsenic] which affects lipid catabolic process] which results in increased abundance of Malondialdehyde, in Ovary (PMID 32402895)
- [[sodium arsenite results in increased abundance of Arsenic] which affects lipid catabolic process] which results in increased abundance of Malondialdehyde, in Brain (PMID 35307918)
- [[sodium arsenite results in increased abundance of Arsenic] which affects lipid catabolic process] which results in increased abundance of Thiobarbituric Acid Reactive Substances, in Kidney (PMID 33026618)
- [[sodium arsenite results in increased abundance of Arsenic] which affects lipid catabolic process] which results in increased abundance of Thiobarbituric Acid Reactive Substances, in Liver (PMID 33026618)
- [sodium arsenite results in increased abundance of Arsenic] which results in increased lipid catabolic process, in Testis (PMID 33127376)
- [sodium arsenite results in increased abundance of Arsenic] which results in increased lipid catabolic process, in Epididymis (PMID 33127376)
- [[sodium arsenite results in increased abundance of Arsenic] which results in increased lipid catabolic process] which results in increased abundance of Malondialdehyde, in Testis (PMID 33127376)
- [[sodium arsenite results in increased abundance of Arsenic] which results in increased lipid catabolic process] which results in increased abundance of Malondialdehyde, in Epididymis (PMID 33127376)
- sodium arsenite results in increased lipid catabolic process, in Plasma (PMID 25869292)
- sodium arsenite results in increased lipid catabolic process, in Liver (PMID 16389662, 24347089, 26767369)
- sodium arsenite results in increased lipid catabolic process, in Brain (PMID 16389662, 23619517, 29308674)
- sodium arsenite results in increased lipid catabolic process, in Spleen (PMID 30472295)
- sodium arsenite results in increased lipid catabolic process, in Erythrocytes (PMID 25895260, 28988373, 29657918)
- sodium arsenite results in increased lipid catabolic process, in Cerebral Cortex (PMID 24184500)
- sodium arsenite results in increased lipid catabolic process, in Cerebellum (PMID 24184500)
- sodium arsenite results in increased lipid catabolic process, in Hippocampus (PMID 24184500)
- sodium arsenite results in increased lipid catabolic process, in Heart (PMID 27174133, 30472295)
- sodium arsenite results in increased lipid catabolic process, in Kidney (PMID 16389662, 29935397, 30558456)
- sodium arsenite results in increased lipid catabolic process, in Testis (PMID 29702248, 29864931, 30510688)
- sodium arsenite results in increased lipid catabolic process, in Ovary (PMID 30151564, 31163222)
- sodium arsenite results in increased lipid catabolic process, in Blood (PMID 29308674)
- sodium arsenite results in increased lipid catabolic process, in Epididymis (PMID 30510688)
- sodium arsenite results in increased lipid catabolic process, in Uterus (PMID 31163222)
- [sodium arsenite results in increased lipid catabolic process] which results in increased abundance of Malondialdehyde, in Ovary (PMID 31163222)
- [sodium arsenite results in increased lipid catabolic process] which results in increased abundance of Malondialdehyde, in Uterus (PMID 31163222)
- Succimer inhibits the reaction [[[sodium arsenite results in increased abundance of Arsenic] which affects lipid catabolic process] which results in increased abundance of Malondialdehyde], in Uterus (PMID 32402895)
- Succimer inhibits the reaction [[[sodium arsenite results in increased abundance of Arsenic] which affects lipid catabolic process] which results in increased abundance of Malondialdehyde], in Ovary (PMID 32402895)
- Succimer inhibits the reaction [[sodium arsenite results in increased lipid catabolic process] which results in increased abundance of Malondialdehyde], in Ovary (PMID 31163222)
- Succimer inhibits the reaction [[sodium arsenite results in increased lipid catabolic process] which results in increased abundance of Malondialdehyde], in Uterus (PMID 31163222)
- tetrahydrocurcumin inhibits the reaction [sodium arsenite results in increased lipid catabolic process], in Plasma (PMID 25869292)
- thymoquinone inhibits the reaction [sodium arsenite results in increased lipid catabolic process], in Kidney (PMID 30558456)
- Zinc affects the reaction [sodium arsenite results in increased lipid catabolic process], in Cerebral Cortex (PMID 24184500)
- Zinc affects the reaction [sodium arsenite results in increased lipid catabolic process], in Cerebellum (PMID 24184500)
- Zinc affects the reaction [sodium arsenite results in increased lipid catabolic process], in Hippocampus (PMID 24184500)
- [Zinc co-treated with Vitamin E co-treated with Ascorbic Acid] inhibits the reaction [sodium arsenite results in increased lipid catabolic process], in Brain (PMID 23619517)
- sodium arsenite results in increased lipid droplet formation, in Liver (PMID 32593899, 35227329, 39746780)
- Acetylcarnitine inhibits the reaction [sodium arsenite results in increased lipid oxidation], in Liver (PMID 26349760)
- Acetylcarnitine inhibits the reaction [sodium arsenite results in increased lipid oxidation], in Kidney (PMID 26349760)
- Acetylcarnitine inhibits the reaction [sodium arsenite results in increased lipid oxidation], in Myocardium (PMID 26349760)
- Acetylcarnitine inhibits the reaction [sodium arsenite results in increased lipid oxidation], in Lung (PMID 26349760)
- Acetylcarnitine inhibits the reaction [sodium arsenite results in increased lipid oxidation], in Brain (PMID 26349760)
- Acetylcarnitine inhibits the reaction [sodium arsenite results in increased lipid oxidation], in Plasma (PMID 26349760)
- Acetylcarnitine inhibits the reaction [[sodium arsenite results in increased lipid oxidation] which results in increased abundance of Malondialdehyde], in Liver (PMID 26349760)
- Acetylcarnitine inhibits the reaction [[sodium arsenite results in increased lipid oxidation] which results in increased abundance of Malondialdehyde], in Kidney (PMID 26349760)
- Acetylcarnitine inhibits the reaction [[sodium arsenite results in increased lipid oxidation] which results in increased abundance of Malondialdehyde], in Myocardium (PMID 26349760)
- Acetylcarnitine inhibits the reaction [[sodium arsenite results in increased lipid oxidation] which results in increased abundance of Malondialdehyde], in Lung (PMID 26349760)
- Acetylcarnitine inhibits the reaction [[sodium arsenite results in increased lipid oxidation] which results in increased abundance of Malondialdehyde], in Brain (PMID 26349760)
- Acetylcarnitine inhibits the reaction [[sodium arsenite results in increased lipid oxidation] which results in increased abundance of Malondialdehyde], in Plasma (PMID 26349760)
- Butyric Acid inhibits the reaction [sodium arsenite results in increased lipid oxidation], in Brain (PMID 23921152)
- Butyric Acid inhibits the reaction [[sodium arsenite results in increased lipid oxidation] which results in increased abundance of Thiobarbituric Acid Reactive Substances], in Brain (PMID 23921152)
- carvacrol inhibits the reaction [[sodium arsenite results in increased lipid oxidation] which results in increased abundance of Malondialdehyde], in Liver (PMID 39318027)
- Dimercaprol inhibits the reaction [sodium arsenite results in increased lipid oxidation], in Brain (PMID 23921152)
- Dimercaprol inhibits the reaction [[sodium arsenite results in increased lipid oxidation] which results in increased abundance of Thiobarbituric Acid Reactive Substances], in Brain (PMID 23921152)
- eleostearic acid inhibits the reaction [sodium arsenite results in increased lipid oxidation], in Kidney (PMID 23422533)
- eleostearic acid inhibits the reaction [[sodium arsenite results in increased lipid oxidation] which results in increased abundance of Malondialdehyde], in Kidney (PMID 23422533)
- Melatonin inhibits the reaction [[[sodium arsenite results in increased abundance of Arsenic] which results in increased lipid oxidation] which results in increased abundance of Malondialdehyde], in Aorta (PMID 35598369)
- Melatonin inhibits the reaction [[[sodium arsenite results in increased abundance of Arsenic] which results in increased lipid oxidation] which results in increased abundance of Malondialdehyde], in Liver (PMID 38229313)
- Melatonin inhibits the reaction [sodium arsenite results in increased lipid oxidation], in Testis (PMID 24318767)
- Melatonin inhibits the reaction [[sodium arsenite results in increased lipid oxidation] which results in increased abundance of Malondialdehyde], in Testis (PMID 24318767)
- pimagedine inhibits the reaction [sodium arsenite results in increased lipid oxidation], in Brain (PMID 23921152)
- pimagedine inhibits the reaction [[sodium arsenite results in increased lipid oxidation] which results in increased abundance of Thiobarbituric Acid Reactive Substances], in Brain (PMID 23921152)
- Plant Extracts inhibits the reaction [sodium arsenite results in increased lipid oxidation], in Liver (PMID 26085057)
- Plant Extracts inhibits the reaction [[sodium arsenite results in increased lipid oxidation] which results in increased abundance of Malondialdehyde], in Liver (PMID 26085057)
- punicic acid inhibits the reaction [sodium arsenite results in increased lipid oxidation], in Kidney (PMID 23422533)
- punicic acid inhibits the reaction [[sodium arsenite results in increased lipid oxidation] which results in increased abundance of Malondialdehyde], in Kidney (PMID 23422533)
- Quercetin inhibits the reaction [sodium arsenite results in increased lipid oxidation], in Testis (PMID 25539033)
- Quercetin inhibits the reaction [[sodium arsenite results in increased lipid oxidation] which results in increased abundance of Thiobarbituric Acid Reactive Substances], in Testis (PMID 25539033)
- sodium arsenite affects lipid oxidation, in Liver (PMID 23603382)
- sodium arsenite results in decreased lipid oxidation, in Hippocampus (PMID 29678590)
- [sodium arsenite results in decreased lipid oxidation] which results in decreased abundance of Malondialdehyde, in Hippocampus (PMID 29678590)
- [sodium arsenite results in increased abundance of Arsenic] which results in increased lipid oxidation, in Kidney (PMID 36822304)
- [sodium arsenite results in increased abundance of Arsenic] which results in increased lipid oxidation, in Aorta (PMID 35598369)
- [sodium arsenite results in increased abundance of Arsenic] which results in increased lipid oxidation, in Liver (PMID 38229313)
- [sodium arsenite results in increased abundance of Arsenic] which results in increased lipid oxidation, in Heart (PMID 37906532)
- [sodium arsenite results in increased abundance of Arsenic] which results in increased lipid oxidation, in Prostate (PMID 38909693)
- [[sodium arsenite results in increased abundance of Arsenic] which results in increased lipid oxidation] which results in increased abundance of Malondialdehyde, in Kidney (PMID 36822304)
- [[sodium arsenite results in increased abundance of Arsenic] which results in increased lipid oxidation] which results in increased abundance of Malondialdehyde, in Aorta (PMID 35598369)
- [[sodium arsenite results in increased abundance of Arsenic] which results in increased lipid oxidation] which results in increased abundance of Malondialdehyde, in Liver (PMID 38229313)
- [[sodium arsenite results in increased abundance of Arsenic] which results in increased lipid oxidation] which results in increased abundance of Malondialdehyde, in Heart (PMID 37906532)
- [[sodium arsenite results in increased abundance of Arsenic] which results in increased lipid oxidation] which results in increased abundance of Malondialdehyde, in Prostate (PMID 38909693)
- sodium arsenite results in increased lipid oxidation, in Blood (PMID 22614922, 24970117)
- sodium arsenite results in increased lipid oxidation, in Tissues (PMID 24970117)
- sodium arsenite results in increased lipid oxidation, in Liver (PMID 22614922, 26085057, 26349760)
- sodium arsenite results in increased lipid oxidation, in Kidney (PMID 23422533, 26349760, 28366046)
- sodium arsenite results in increased lipid oxidation, in Myocardium (PMID 26349760)
- sodium arsenite results in increased lipid oxidation, in Lung (PMID 26349760)
- sodium arsenite results in increased lipid oxidation, in Brain (PMID 22614922, 23921152, 26349760)
- sodium arsenite results in increased lipid oxidation, in Plasma (PMID 26349760)
- sodium arsenite results in increased lipid oxidation, in Corpus Striatum (PMID 25179238)
- sodium arsenite results in increased lipid oxidation, in Frontal Lobe (PMID 24517892)
- sodium arsenite results in increased lipid oxidation, in Hippocampus (PMID 24517892)
- sodium arsenite results in increased lipid oxidation, in Brain, Mitochondria (PMID 25764338)
- sodium arsenite results in increased lipid oxidation, in Testis (PMID 24318767, 25539033, 29214690)
- sodium arsenite results in increased lipid oxidation, in Heart (PMID 28366046)
- sodium arsenite results in increased lipid oxidation, in Epididymis (PMID 29214690)
- [sodium arsenite results in increased lipid oxidation] which results in increased abundance of Malondialdehyde, in Liver (PMID 26085057, 26349760, 37730054)
- [sodium arsenite results in increased lipid oxidation] which results in increased abundance of Malondialdehyde, in Kidney (PMID 23422533, 26349760, 28366046)
- [sodium arsenite results in increased lipid oxidation] which results in increased abundance of Malondialdehyde, in Myocardium (PMID 26349760)
- [sodium arsenite results in increased lipid oxidation] which results in increased abundance of Malondialdehyde, in Lung (PMID 26349760)
- [sodium arsenite results in increased lipid oxidation] which results in increased abundance of Malondialdehyde, in Brain (PMID 26349760)
- [sodium arsenite results in increased lipid oxidation] which results in increased abundance of Malondialdehyde, in Plasma (PMID 26349760)
- [sodium arsenite results in increased lipid oxidation] which results in increased abundance of Malondialdehyde, in Corpus Striatum (PMID 25179238)
- [sodium arsenite results in increased lipid oxidation] which results in increased abundance of Malondialdehyde, in Frontal Lobe (PMID 24517892)
- [sodium arsenite results in increased lipid oxidation] which results in increased abundance of Malondialdehyde, in Hippocampus (PMID 24517892)
- [sodium arsenite results in increased lipid oxidation] which results in increased abundance of Malondialdehyde, in Brain, Mitochondria (PMID 25764338)
- [sodium arsenite results in increased lipid oxidation] which results in increased abundance of Malondialdehyde, in Testis (PMID 24318767, 29214690)
- [sodium arsenite results in increased lipid oxidation] which results in increased abundance of Malondialdehyde, in Heart (PMID 28366046)
- [sodium arsenite results in increased lipid oxidation] which results in increased abundance of Malondialdehyde, in Epididymis (PMID 29214690)
- [sodium arsenite results in increased lipid oxidation] which results in increased abundance of Thiobarbituric Acid Reactive Substances, in Brain (PMID 22614922, 23921152)
- [sodium arsenite results in increased lipid oxidation] which results in increased abundance of Thiobarbituric Acid Reactive Substances, in Liver (PMID 22614922)
- [sodium arsenite results in increased lipid oxidation] which results in increased abundance of Thiobarbituric Acid Reactive Substances, in Testis (PMID 25539033)
- [sodium arsenite results in increased lipid oxidation] which results in increased abundance of Thiobarbituric Acid Reactive Substances, in Blood (PMID 22614922)
- [Sodium Selenite co-treated with Plant Extracts] inhibits the reaction [sodium arsenite results in increased lipid oxidation], in Liver (PMID 26085057)
- [Sodium Selenite co-treated with Plant Extracts] inhibits the reaction [[sodium arsenite results in increased lipid oxidation] which results in increased abundance of Malondialdehyde], in Liver (PMID 26085057)
- Sodium Selenite inhibits the reaction [sodium arsenite affects lipid oxidation], in Liver (PMID 23603382)
- Sodium Selenite inhibits the reaction [sodium arsenite results in increased lipid oxidation], in Liver (PMID 26085057)
- Sodium Selenite inhibits the reaction [[sodium arsenite results in increased lipid oxidation] which results in increased abundance of Malondialdehyde], in Liver (PMID 26085057)
- sulforaphane inhibits the reaction [[[sodium arsenite results in increased abundance of Arsenic] which results in increased lipid oxidation] which results in increased abundance of 4-hydroxy-2-nonenal], in Heart (PMID 37906532)
- sulforaphane inhibits the reaction [[[sodium arsenite results in increased abundance of Arsenic] which results in increased lipid oxidation] which results in increased abundance of Malondialdehyde], in Heart (PMID 37906532)
- Thioctic Acid inhibits the reaction [sodium arsenite results in increased lipid oxidation], in Testis (PMID 29214690)
- Thioctic Acid inhibits the reaction [sodium arsenite results in increased lipid oxidation], in Epididymis (PMID 29214690)
- Thioctic Acid inhibits the reaction [[sodium arsenite results in increased lipid oxidation] which results in increased abundance of Malondialdehyde], in Testis (PMID 29214690)
- Thioctic Acid inhibits the reaction [[sodium arsenite results in increased lipid oxidation] which results in increased abundance of Malondialdehyde], in Epididymis (PMID 29214690)
- zingerone inhibits the reaction [[[sodium arsenite results in increased abundance of Arsenic] which results in increased lipid oxidation] which results in increased abundance of Malondialdehyde], in Kidney (PMID 36822304)
- sodium arsenite results in decreased locomotion involved in locomotory behavior (PMID 30051311)
- [sodium arsenite results in increased abundance of Arsenic] which results in decreased locomotion involved in locomotory behavior (PMID 29233033, 38056122)
- Vitamin E inhibits the reaction [[sodium arsenite results in increased abundance of Arsenic] which results in decreased locomotion involved in locomotory behavior] (PMID 29233033)
- [zinc chloride results in increased abundance of Zinc] inhibits the reaction [[sodium arsenite results in increased abundance of Arsenic] which results in decreased locomotion involved in locomotory behavior] (PMID 29233033)
- [[sodium arsenite results in increased abundance of Arsenic] co-treated with [Sodium Fluoride results in increased abundance of Fluorides]] affects locomotory exploration behavior (PMID 33609566)
- Ellagic Acid inhibits the reaction [sodium arsenite results in decreased long-term memory] (PMID 29455002)
- sodium arsenite results in decreased long-term memory (PMID 29455002)
- [Ascorbic Acid co-treated with alpha-Tocopherol] inhibits the reaction [sodium arsenite affects lymphocyte homeostasis], in Thymus Gland, Lymphocytes (PMID 37704839)
- [Ascorbic Acid co-treated with alpha-Tocopherol] inhibits the reaction [sodium arsenite affects lymphocyte homeostasis], in Blood (PMID 37704839)
- sodium arsenite affects lymphocyte homeostasis, in Thymus Gland, Lymphocytes (PMID 37704839)
- sodium arsenite affects lymphocyte homeostasis, in Blood (PMID 37704839)
- sodium arsenite results in increased lymphocyte migration, in Kidney (PMID 38266420)
- [sodium arsenite results in increased abundance of Arsenic] which affects lysine-acetylated histone binding, in Liver (PMID 37999580)
- [[sodium arsenite results in increased abundance of Arsenic] which affects lysine-acetylated histone binding] which binds to FCGR2B promoter, in Liver (PMID 37999580)
- [[[sodium arsenite results in increased abundance of Arsenic] which affects lysine-acetylated histone binding] which binds to FCGR2B promoter] which affects the expression of FCGR2B, in Liver (PMID 37999580)
- [[sodium arsenite results in increased abundance of Arsenic] which affects lysine-acetylated histone binding] which binds to LYVE1 promoter, in Liver (PMID 37999580)
- [[[sodium arsenite results in increased abundance of Arsenic] which affects lysine-acetylated histone binding] which binds to LYVE1 promoter] which affects the expression of LYVE1, in Liver (PMID 37999580)
- sodium arsenite affects magnesium ion homeostasis, in Liver (PMID 28879625)
- lead acetate promotes the reaction [sodium arsenite affects male gonad development], in Testis, Seminiferous Tubules (PMID 30510688)
- sodium arsenite affects male gonad development, in Testis, Seminiferous Tubules (PMID 30510688)
- sodium arsenite promotes the reaction [lead acetate affects male gonad development], in Testis, Seminiferous Tubules (PMID 30510688)
- sodium arsenite results in decreased male mating behavior (PMID 29702248)
- sodium arsenite affects melatonin metabolic process, in Serum (PMID 37624196)
- [sodium arsenite affects melatonin metabolic process] which affects the abundance of Melatonin, in Serum (PMID 37624196)
- Ascorbic Acid inhibits the reaction [sodium arsenite results in increased membrane lipid catabolic process], in Heart (PMID 23194016)
- Ascorbic Acid inhibits the reaction [sodium arsenite results in increased membrane lipid catabolic process], in Hepatocytes, Cell Line (PMID 20028703)
- Atorvastatin inhibits the reaction [sodium arsenite results in increased membrane lipid catabolic process], in Aorta, Thoracic (PMID 19943121)
- Atorvastatin inhibits the reaction [sodium arsenite results in increased membrane lipid catabolic process], in Serum (PMID 19943121)
- benphothiamine inhibits the reaction [sodium arsenite results in increased membrane lipid catabolic process], in Aorta, Thoracic (PMID 19943121)
- benphothiamine inhibits the reaction [sodium arsenite results in increased membrane lipid catabolic process], in Serum (PMID 19943121)
- Buthionine Sulfoximine promotes the reaction [sodium arsenite results in increased membrane lipid catabolic process], in Substantia Nigra (PMID 20633106)
- Dietary Carbohydrates inhibits the reaction [sodium arsenite results in increased membrane lipid catabolic process], in Heart (PMID 24368942)
- Dietary Carbohydrates inhibits the reaction [sodium arsenite results in increased membrane lipid catabolic process], in Lung (PMID 24368942)
- eleostearic acid inhibits the reaction [sodium arsenite results in increased membrane lipid catabolic process], in Plasma (PMID 20851731)
- eleostearic acid inhibits the reaction [sodium arsenite results in increased membrane lipid catabolic process], in Liver (PMID 20851731)
- eleostearic acid inhibits the reaction [sodium arsenite results in increased membrane lipid catabolic process], in Erythrocytes (PMID 20851731)
- Estradiol inhibits the reaction [sodium arsenite results in increased membrane lipid catabolic process], in Brain (PMID 20633106)
- ferrous citrate promotes the reaction [sodium arsenite results in increased membrane lipid catabolic process], in Substantia Nigra (PMID 20633106)
- Melatonin inhibits the reaction [sodium arsenite affects membrane lipid catabolic process], in Kidney (PMID 16931443)
- Melatonin inhibits the reaction [sodium arsenite affects membrane lipid catabolic process], in Liver (PMID 16931443)
- Melatonin inhibits the reaction [sodium arsenite results in increased membrane lipid catabolic process], in Substantia Nigra (PMID 17645694)
- Melatonin inhibits the reaction [sodium arsenite results in increased membrane lipid catabolic process], in Brain (PMID 20633106)
- monoisoamyl-2,3-dimercaptosuccinate inhibits the reaction [sodium arsenite affects membrane lipid catabolic process], in Cerebellum (PMID 23644418)
- monoisoamyl-2,3-dimercaptosuccinate inhibits the reaction [sodium arsenite affects membrane lipid catabolic process], in Cerebral Cortex (PMID 23644418)
- monoisoamyl-2,3-dimercaptosuccinate inhibits the reaction [sodium arsenite affects membrane lipid catabolic process], in Hippocampus (PMID 23644418)
- p-coumaric acid inhibits the reaction [sodium arsenite results in increased membrane lipid catabolic process], in Heart (PMID 23194016)
- punicic acid inhibits the reaction [sodium arsenite results in increased membrane lipid catabolic process], in Erythrocytes (PMID 20851731)
- punicic acid inhibits the reaction [sodium arsenite results in increased membrane lipid catabolic process], in Liver (PMID 20851731)
- punicic acid inhibits the reaction [sodium arsenite results in increased membrane lipid catabolic process], in Plasma (PMID 20851731)
- sodium arsenite affects membrane lipid catabolic process, in Cerebellum (PMID 23644418)
- sodium arsenite affects membrane lipid catabolic process, in Cerebral Cortex (PMID 23644418)
- sodium arsenite affects membrane lipid catabolic process, in Hippocampus (PMID 23644418)
- sodium arsenite affects membrane lipid catabolic process, in Kidney (PMID 16931443)
- sodium arsenite affects membrane lipid catabolic process, in Liver (PMID 16931443)
- sodium arsenite promotes the reaction [ferrous citrate results in increased membrane lipid catabolic process], in Substantia Nigra (PMID 20633106)
- sodium arsenite results in increased membrane lipid catabolic process, in Substantia Nigra (PMID 17645694, 17681577, 20633106)
- sodium arsenite results in increased membrane lipid catabolic process, in Heart (PMID 23194016, 24368942)
- sodium arsenite results in increased membrane lipid catabolic process, in Kidney (PMID 10996542, 19672740)
- sodium arsenite results in increased membrane lipid catabolic process, in Liver (PMID 20851731, 24095718, 24620584)
